Protein: TBC1D7 (TBC1 domain family member 7)
Organism: Homo sapiens
Source: PhosphoSitePlus regulatory sites
Protein type: GAP; GAP, Rab
UniProt: Q9P0N9

Modified sites with a known effect (1):
- S124 phosphorylation: GKLPRSPsFPLEPDD | function: protein stabilization; molecular association, regulation | process: signaling pathway regulation | protein binding: 14-3-3 zeta (induced) | note: Binding of 14-3-3 to S124 phosphorylated TBC1D7 prevents binding of Beta-TrCP2 consequently ubiquitination of TBC1D7. | PMID 30143532
